Cdk6 (cyclin-dependent kinase 6)
Rattus norvegicus, PhosphoSitePlus kinase-substrate dataset

Notation: residue and position, then seven residues on each side, with modifiable residues in lower case

Substrates (1):
- Pklr (pyruvate kinase L/R): S113 ATESFATsPLSYRPV in PK (in vitro)
